PPARA
Organism: Homo sapiens
Identifier: Q07869
Protein name: Peroxisome proliferator-activated receptor alpha

Regulation collected from pathway and interaction resources:
NCOA1 (Nuclear receptor coactivator 1) activates PPARA [BioGRID, HINT, HPRD, Lit-BM-17, MPPI, Wang; PMID 11698662, 12163133, 10731636, 15888456, 17157019, 17243659, 19116277, 19326383, 19349176, 27337155, 31935812, 33205029, 34641558, 37627519, 9407140, 9626662, 21775429]
RXRA (Retinoic acid receptor RXR-alpha) activates PPARA [BioGRID, HINT, HPRD, KEGG, SIGNOR, SPIKE, SignaLink3, Wang; PMID 10195690, 12562861, 15888456, 23711995, 34081964, 11237216, 16189514, 10708554, 23331499]
NCOR1 (Nuclear receptor corepressor 1) inhibits PPARA [BioGRID, HINT, HPRD, IntAct, Lit-BM-17, SPIKE, Wang; PMID 18292238, 10336495, 11903058, 19955185, 21775429, 15870285, 16713569]
NR1H3 (Oxysterols receptor LXR-alpha) activates PPARA [HINT, HPRD, IntAct, SPIKE, SignaLink3; PMID 15722453, 24713062, 8621574, 16189514, 14960721, 21071413, 23331499]
NRIP1 (Nuclear receptor-interacting protein 1) inhibits PPARA [HINT, HPRD, SPIKE, SignaLink3; PMID 10022764, 9626662, 16189514, 23331499, 9774688]
RXRG (Retinoic acid receptor RXR-gamma) activates PPARA [HPRD, Lit-BM-17, SPIKE, SignaLink3, Wang; PMID 16169070, 22205725, 15130092, 23331499]
HNF4A (Hepatocyte nuclear factor 4-alpha) acts on PPARA [SPIKE; PMID 11981036, 10744771, 15067378]
PPARGC1A (Peroxisome proliferator-activated receptor gamma coactivator 1-alpha) activates PPARA [HINT, HPRD, KEGG, Lit-BM-17, Wang; PMID 10669761, 32376995, 21775429]
RXRB (Retinoic acid receptor RXR-beta) activates PPARA [SIGNOR, SignaLink3, Wang; PMID 11237216, 23331499, 8384714]
HUWE1 (E3 ubiquitin-protein ligase HUWE1) inhibits PPARA [BioGRID, SIGNOR; PMID 36933792, 29331071]
NR0B2 (Nuclear receptor subfamily 0 group B member 2) activates PPARA [SIGNOR, SignaLink3; PMID 11369442, 23331499]
NR1H2 (Oxysterols receptor LXR-beta) activates PPARA [SignaLink3; PMID 15722453, 23331499]
PPARGC1B (Peroxisome proliferator-activated receptor gamma coactivator 1-beta) activates PPARA [HINT, KEGG; PMID 11733490, 21775429]
RELA (Transcription factor p65) inhibits PPARA [HPRD, SPIKE, Wang; PMID 10542237, 16189514]
FOXO1 (Forkhead box protein O1) activates PPARA [SPIKE; PMID 18391971]
GSK3A (Glycogen synthase kinase-3 alpha) activates PPARA [PhosphoSite, REACH, SIGNOR, Sparser; PMID 30745182]
MAPK1 (Mitogen-activated protein kinase 1) activates PPARA [HPRD, PhosphoPoint, PhosphoSite, SIGNOR, Wang, iPTMnet, phosphoELM; PMID 10187842]
MAPK3 (Mitogen-activated protein kinase 3) activates PPARA [HPRD, PhosphoPoint, PhosphoSite, SIGNOR, Wang, iPTMnet, phosphoELM; PMID 10187842]
MIR22HG (Putative uncharacterized protein encoded by MIR22HG) inhibits PPARA [SPIKE; PMID 19011694]
PRKCA (Protein kinase C alpha type) activates PPARA [HPRD, PhosphoPoint, PhosphoSite, Wang, iPTMnet; PMID 16042408]
PRKCB (Protein kinase C beta type) activates PPARA [PhosphoSite, Wang, iPTMnet; PMID 15131257]
PRKCD (Protein kinase C delta type) acts on PPARA [HPRD, PhosphoPoint; PMID 16042408]
UBASH3B complex acts on PPARA [CellChatDB, CellPhoneDB; PMID 18079279]
Signalling regulators without a cited paper, each inhibits PPARA: DUSP1, TXN [Wang]
Signalling regulators without a cited paper, each acts on PPARA: MAPK10, MAPK15, MAPK4, MAPK6, MAPK7, MAPK9, NLK [HPRD, PhosphoSite, phosphoELM]; SULT1A1, SULT1E1, SULT2A1 [CellChatDB, CellPhoneDB]
Signalling regulators without a cited paper, each activates PPARA: MAPK8 [HPRD, PhosphoNetworks, PhosphoSite, Wang, phosphoELM]; PRKACA [KEGG]; PRKACB, PRKACG, PRKAR1A, PRKAR1B, PRKAR2A, PRKAR2B [Wang]
HNF4A (Hepatocyte nuclear factor 4-alpha) induces transcription of PPARA [DoRothEA-A, ExTRI, GEREDB, HTRI, HTRIdb, JASPAR, NTNU.Curated, PAZAR, ReMap, TRRUST, DoRothEA confidence A; PMID 11981036, 15912134, 17022998, 19933841]
PPARD (Peroxisome proliferator-activated receptor delta) induces transcription of PPARA [GEREDB, NTNU.Curated; PMID 11867749, 16288226, 18445701, 19483106]
BMAL1 (Basic helix-loop-helix ARNT-like protein 1) induces transcription of PPARA [ExTRI, GEREDB, SIGNOR; PMID 15828232, 16556735]
ESR1 (Estrogen receptor) represses transcription of PPARA [ExTRI, NTNU.Curated, PAZAR, DoRothEA confidence D; PMID 16144913, 16226051]
JUN (Transcription factor Jun) induces transcription of PPARA [DoRothEA-A, HTRI, HTRIdb, RegNetwork, TRED, TRRUST, DoRothEA confidence A; PMID 10542237, 18625220]
MLXIPL (Carbohydrate-responsive element-binding protein) represses transcription of PPARA [ExTRI, GEREDB, NTNU.Curated; PMID 16936198, 21282101]
NFKB1 complex represses transcription of PPARA [ExTRI, NTNU.Curated, TRRUST; PMID 10542237, 20054868]
NFKB1+NFKB2 complex represses transcription of PPARA [ExTRI, NTNU.Curated, TRRUST; PMID 10542237, 20054868]
NFKB1+REL complex represses transcription of PPARA [ExTRI, NTNU.Curated, TRRUST; PMID 10542237, 20054868]
NFKB1+RELA complex represses transcription of PPARA [ExTRI, NTNU.Curated, TRRUST; PMID 10542237, 20054868]
NFKB1+RELB complex represses transcription of PPARA [ExTRI, NTNU.Curated, TRRUST; PMID 10542237, 20054868]
NFKB2 complex represses transcription of PPARA [ExTRI, NTNU.Curated, TRRUST; PMID 10542237, 20054868]
NFKB2+REL complex represses transcription of PPARA [ExTRI, NTNU.Curated, TRRUST; PMID 10542237, 20054868]
NFKB2+RELA complex represses transcription of PPARA [ExTRI, NTNU.Curated, TRRUST; PMID 10542237, 20054868]
NFKB2+RELB complex represses transcription of PPARA [ExTRI, NTNU.Curated, TRRUST; PMID 10542237, 20054868]
PPARA (Peroxisome proliferator-activated receptor alpha) induces transcription of PPARA [ExTRI, HTRI, HTRIdb, NTNU.Curated, DoRothEA confidence D; PMID 11981036, 15131257]
REL complex represses transcription of PPARA [ExTRI, NTNU.Curated, TRRUST; PMID 10542237, 20054868]
RELA complex represses transcription of PPARA [ExTRI, NTNU.Curated, TRRUST; PMID 10542237, 20054868]
RELA (Transcription factor p65) represses transcription of PPARA [ExTRI, NTNU.Curated, RegNetwork, TRED, TRRUST, DoRothEA confidence A; PMID 10542237, 20054868]
RELA+RELB complex represses transcription of PPARA [ExTRI, NTNU.Curated, TRRUST; PMID 10542237, 20054868]
RELB complex represses transcription of PPARA [ExTRI, NTNU.Curated, TRRUST; PMID 10542237, 20054868]
REL+RELA complex represses transcription of PPARA [ExTRI, NTNU.Curated, TRRUST; PMID 10542237, 20054868]
REL+RELB complex represses transcription of PPARA [ExTRI, NTNU.Curated, TRRUST; PMID 10542237, 20054868]
AR (Androgen receptor) regulates transcription of PPARA [HTRIdb; PMID 20610535]
CREBBP (Histone lysine acetyltransferase CREBBP) induces transcription of PPARA [TRRUST; PMID 10542237]
ESRRA (Steroid hormone receptor ERR1) induces transcription of PPARA [ExTRI, NTNU.Curated; PMID 15456881]
HIF1A (Hypoxia-inducible factor 1-alpha) induces transcription of PPARA [HOCOMOCO, TRRUST, DoRothEA confidence C; PMID 14521756]
KDM3B (Lysine-specific demethylase 3B) induces transcription of PPARA [SIGNOR; PMID 19194461]
NCOA2 (Nuclear receptor coactivator 2) induces transcription of PPARA [ExTRI, NTNU.Curated; PMID 24811170]
NCOA3 (Nuclear receptor coactivator 3) induces transcription of PPARA [GOA; PMID 15001550]
NR2F2 (COUP transcription factor 2) represses transcription of PPARA [DoRothEA-A, GEREDB, HTRI, HTRIdb, TRRUST, DoRothEA confidence A; PMID 11981036]
NRIP1 (Nuclear receptor-interacting protein 1) represses transcription of PPARA [GOA; PMID 15001550]
SP1 (Transcription factor Sp1) induces transcription of PPARA [ExTRI, NTNU.Curated; PMID 24451878]
STAT1 (Signal transducer and activator of transcription 1-alpha/beta) induces transcription of PPARA [ExTRI, PAZAR, TRRUST, DoRothEA confidence A; PMID 24242046]
STAT3 (Signal transducer and activator of transcription 3) induces transcription of PPARA [ExTRI, NTNU.Curated, TRRUST, DoRothEA confidence D; PMID 24242046]
STAT6 (Signal transducer and activator of transcription 6) induces transcription of PPARA [SIGNOR; PMID 20508200]
TP63 (Tumor protein 63) induces transcription of PPARA [DoRothEA-A, HTRI, HTRIdb, TRRUST, DoRothEA confidence A; PMID 19458633]
hsa-miR-21 targets the mRNA of PPARA [miRTarBase, miRecords; PMID 21636785, 24012640, 26338827, 35159062, 38189395, 20693317]
hsa-miR-130b-3p targets the mRNA of PPARA [miRTarBase; PMID 26475357, 27364335]
hsa-miR-21* targets the mRNA of PPARA [miRTarBase; PMID 32628541, 33733575]
hsa-miR-22-3p targets the mRNA of PPARA [miRTarBase, miRecords; PMID 18347104, 19011694]
hsa-miR-10b-5p targets the mRNA of PPARA [miRTarBase; PMID 19780876]
hsa-miR-130a targets the mRNA of PPARA [miRTarBase; PMID 24960162]
hsa-miR-141-3p targets the mRNA of PPARA [miRTarBase; PMID 22479552]
hsa-miR-27a* targets the mRNA of PPARA [miRTarBase; PMID 27910957]
hsa-miR-33a-5p targets the mRNA of PPARA [miRTarBase; PMID 24100264]
hsa-miR-34a targets the mRNA of PPARA [miRTarBase; PMID 26330104]
hsa-miR-519d-3p targets the mRNA of PPARA [miRTarBase; PMID 20057369]
hsa-miR-548d-5p targets the mRNA of PPARA [miRTarBase; PMID 24929254]
hsa-miR-9 targets the mRNA of PPARA [miRTarBase; PMID 23525285]
Phosphorylation at Ser12 by MAPK1 [HPRD, KEA, PhosphoSite, SIGNOR, phosphoELM; PMID 10187842]; MAPK3 [HPRD, KEA, PhosphoSite, SIGNOR, phosphoELM; PMID 10187842]; MAPK8 [HPRD, PhosphoNetworks, PhosphoSite, phosphoELM]; MAPK6 [HPRD, PhosphoSite, phosphoELM]; MAPK4 [HPRD, PhosphoSite, phosphoELM]; MAPK7 [HPRD, PhosphoSite, phosphoELM]; MAPK15 [HPRD, PhosphoSite, phosphoELM]; MAPK9 [HPRD, PhosphoSite, phosphoELM]; MAPK10 [HPRD, PhosphoSite, phosphoELM]; NLK [HPRD, PhosphoSite, phosphoELM]
Phosphorylation at Ser21 by MAPK1 [HPRD, KEA, PhosphoSite, SIGNOR, phosphoELM; PMID 10187842]; MAPK3 [HPRD, KEA, PhosphoSite, SIGNOR, phosphoELM; PMID 10187842]; MAPK8 [HPRD, PhosphoNetworks, PhosphoSite, phosphoELM]; MAPK6 [HPRD, PhosphoSite, phosphoELM]; MAPK4 [HPRD, PhosphoSite, phosphoELM]; MAPK7 [HPRD, PhosphoSite, phosphoELM]; MAPK15 [HPRD, PhosphoSite, phosphoELM]; MAPK9 [HPRD, PhosphoSite, phosphoELM]; MAPK10 [HPRD, PhosphoSite, phosphoELM]; NLK [HPRD, PhosphoSite, phosphoELM]
Phosphorylation at Ser179 by PRKCB [PhosphoSite]; PRKCA [PhosphoSite]
Phosphorylation at Ser230 by PRKCB [PhosphoSite]; PRKCA [PhosphoSite]
Phosphorylation at Ser280 by GSK3A [PhosphoSite, REACH, SIGNOR, Sparser; PMID 30745182]
Binding partners, no direction known: CHD9 [HPRD, SPIKE; PMID 16554032, 17145710]; CPT1C [KEGG]; DUT [HPRD, SPIKE; PMID 8910358, 16189514]; EP300 [BioGRID, HINT, HPRD, Lit-BM-17; PMID 26983400, 10336495, 18797151, 9407140]; FAT1 [KEGG]; GADD45A [HPRD, SPIKE; PMID 10872826, 16189514]; GADD45G [HPRD, SPIKE; PMID 10872826, 16189514]; MED1 [HPRD, InnateDB; PMID 9653119, 10891484]; NRBF2 [HPRD, SPIKE; PMID 10786636, 16189514]; PER2 [SPIKE; PMID 20159955]; PPARA [HINT, HPRD; PMID 11698662, 11845213, 17157019, 19116277, 20218621, 23707408, 27337155, 31935812, 33205029, 37627519]; STAC3 [HPRD, HuRI, SPIKE; PMID 16189514]

Intercellular roles and location: intracellular, receptor
SIGNOR pathways: Circadian clock
SignaLink pathways: Nuclear hormone receptor